Curated chemical-gene interactions, Comparative Toxicogenomics Database
Organism: Homo sapiens

Interactions in context:
- ALB protein binds to and affects the transport of the compound (PMID 8831264)

Compound: salicylurate (MeSH C000693)
